Pyruvate fermentation to lactate in Clostridium botulinum (strain Kyoto / Type A2)

Class: Fermentation

Sub-pathway: (S)-lactate from pyruvate
Step 1 of 1: L-lactate dehydrogenase, gene ldh (CLM_1754), UniProt C1FMZ1, EC 1.1.1.27
  (S)-lactate + NAD(+) = pyruvate + NADH + H(+) [RHEA:23444]
  Location: Cytoplasm
  Function: Catalyzes the conversion of lactate to pyruvate.
  Evidence for the pathway: by sequence model
